A pathway in Homo sapiens.

Steps of the pathway:
- DHA is converted to 17(R)-HpDoHE (catalysed by COX2 (PTGS2))
- DHA leads to 20-HDoHE (catalysed by CYP omega-hydrolase)
- DHA is converted to 4-HpDoHE (catalysed by LOX)
- DHA leads to 21-HDoHE (catalysed by CYP omega-hydrolase)
- DHA is converted to 22-HDoHE (catalysed by CYP omega-hydrolase)
- DHA leads to 7-HpDoHE (catalysed by LOX)
- DHA leads to 8-HpDoHE (catalysed by LOX)
- DHA leads to 10-HpDoHE (catalysed by LOX)
- DHA leads to 4(5)-EpDPE (catalysed by CYP epoxygenase)
- DHA leads to 11-HpDoHE (catalysed by LOX)
- DHA leads to 7(8)-EpDPE (catalysed by CYP epoxygenase)
- DHA leads to 13-HpDoHE (catalysed by LOX)
- DHA leads to 10(11)-EpDPE (catalysed by CYP epoxygenase)
- DHA leads to 13(14)-EpDPE (catalysed by CYP epoxygenase)
- DHA leads to 14-HpDoHE (catalysed by LOX)
- DHA leads to 16(17)-EpDPE (catalysed by CYP epoxygenase)
- DHA leads to 16-HpDoHE (catalysed by LOX)
- DHA leads to 19(20)-EpDPE (catalysed by CYP epoxygenase)
- DHA leads to 17-HpDoHE (catalysed by LOX)
- 17(R)-HpDoHE leads to Aspirin-triggered protectin D1 (dashed line)
- 17(R)-HpDoHE leads to Aspirin-triggered resolvin D1 (dashed line)
- 17(R)-HpDoHE leads to Aspirin-triggered resolvin D2 (dashed line)
- 17(R)-HpDoHE leads to Aspirin-triggered resolvin D3 (dashed line)
- 17(R)-HpDoHE leads to Aspirin-triggered resolvin D4 (dashed line)
- 4-HpDoHE is converted to 4-HDoHE
- 7-HpDoHE is converted to 7-HDoHE
- 7-HDoHE is converted to 7-oxo-DoHE
- 8-HpDoHE is converted to 8-HDoHE
- 10-HpDoHE is converted to 10-HDoHE
- 4(5)-EpDPE is converted to 4,5-DiHDPE (catalysed by sEH (EPHX2))
- 11-HpDoHE is converted to 11-HDoHE
- 7(8)-EpDPE is converted to 7,8-DiHDPE (catalysed by sEH (EPHX2))
- 13-HpDoHE is converted to 13-HDoHE
- 10(11)-EpDPE leads to 10,11-DiHDPE (catalysed by sEH (EPHX2))
- 13(14)-EpDPE leads to 13,14-DiHDPE (catalysed by sEH (EPHX2))
- 14-HpDoHE is converted to 14-HDoHE
- 14-HpDoHE is converted to Maresin 1
- 14-HpDoHE is converted to Maresin 2
- 14-HDoHE leads to 14,20-DiHDoHE
- 14-HDoHE leads to 14,21-DiHDoHE
- 16(17)-EpDPE is converted to 16,17-DiHDPE (catalysed by sEH (EPHX2))
- 16-HpDoHE is converted to 16-HDoHE
- 19(20)-EpDPE is converted to 19,20-DiHDPE (catalysed by sEH (EPHX2))
- 17-HpDoHE is converted to 17-HDoHE
- 17-HpDoHE leads to Neuroprotectin D1
- 17-HpDoHE leads to Resolvin D1 (dashed line)
- 17-HpDoHE leads to Protectin D1
- 17-HpDoHE leads to PDX
- 17-HpDoHE leads to Resolvin D3 (dashed line)
- 17-HpDoHE leads to Resolvin D4 (dashed line)
- 17-HpDoHE leads to Resolvin D5 (dashed line)
- 17-HpDoHE leads to Resolvin D6 (dashed line)
- Resolvin D1 is converted to Resolvin D2

Also drawn, without a connecting line: ASA

Gene products (3): EPHX2, PTGS2, LOX

Small molecules: 4(5)-EpDPE, DHA (CHEBI:36005), Resolvin D1 (CHEBI:132079), Aspirin-triggered resolvin D1 (CHEBI:138179), Neuroprotectin D1 (HMDB03689), 4,5-DiHDPE (PubChem-compound 14429107), 14,20-DiHDoHE, 7-oxo-DoHE, PDX (CHEBI:138653), 4-HpDoHE, Aspirin-triggered protectin D1 (Wikidata Q60998647), 20-HDoHE (HMDB60048), ASA (CHEBI:15365), 17(R)-HpDoHE (CHEBI:138590), Aspirin-triggered resolvin D2 (CHEBI:138614), Aspirin-triggered resolvin D3 (CHEBI:138615), Aspirin-triggered resolvin D4 (CHEBI:138616), 21-HDoHE (Wikidata Q27225538), 22-HDoHE (CHEBI:77124), 7(8)-EpDPE (PubChem-compound 11653103), 7,8-DiHDPE (PubChem-compound 16061144), 10(11)-EpDPE (CHEBI:136569), 10,11-DiHDPE (PubChem-compound 16061145), 13(14)-EpDPE (CHEBI:136563), 13,14-DiHDPE (PubChem-compound 87204854), 16(17)-EpDPE (CHEBI:72855), 16,17-DiHDPE (PubChem-compound 16061147), 19(20)-EpDPE (CHEBI:72653), 19,20-DiHDPE (PubChem-compound 16061148), 7-HpDoHE, 10-HpDoHE, 11-HpDoHE, 8-HpDoHE, 13-HpDoHE, 14-HpDoHE (PubChem-compound 87070677), 16-HpDoHE, 17-HpDoHE, 4-HDoHE (HMDB60049), 7-HDoHE (CHEBI:72623), 8-HDoHE (HMDB60051), 10-HDoHE (HMDB60037), 11-HDoHE (HMDB60040), 13-HDoHE (CHEBI:72608), 14-HDoHE (HMDB60044), 16-HDoHE (HMDB60047), 17-HDoHE (CHEBI:72637), Maresin 1 (CHEBI:138249), Maresin 2 (CHEBI:138248), 14,21-DiHDoHE, Protectin D1 (Wikidata Q18345077), Resolvin D3 (Wikidata Q59864196), Resolvin D2 (HMDB02294), Resolvin D4 (Wikidata Q59864198), Resolvin D5 (HMDB04038), Resolvin D6 (ChEBI 138643)

Pathway name: Docosahexaenoic acid oxylipin metabolism
Homo sapiens pathway, WikiPathways WP5154
Classified as: lipid metabolic pathway; classic metabolic pathway; fatty acid metabolic pathway

Docosahexaenoic acid (DHA) oxylipin metabolism, involving the LOX, COX2, and sEH genes.

Literature for components:
- 14-HpDoHE: PMID 26667839
References:
- Wang CW et al. (2015) Maresin 1 Biosynthesis and Proresolving Anti-infective Functionswith Human-Localized Aggressive Periodontitis Leukocytes. Infect Immun. PMID 26667839